Reaction: UDPglucuronate + Nalorphine <-> UDP + Nalorphine O-glucuronide (SABIO-RK)

Homo sapiens: glucuronosyltransferase (EC 2.4.1.17), UGT2B7 (P16662). Source: Glucuronidation of catechol estrogens by expressed human UDP-glucuronosyltransferases (UGTs) 1A1, 1A3, and 2B7 (PMID 9848110).
  Nalorphine + UDPglucuronate => Nalorphine O-glucuronide + UDP; tissue liver; inhibited by Flunitrazepam; rate law Competitive inhibition; recombinant; pH 7.4, 37 °C; concentration(Flunitrazepam) 0 to 0.0002 M, Ki(Flunitrazepam) 4.7e-05 M